Kinetic measurements of one enzymatic reaction
Geobacillus stearothermophilus: xylan 1,4-beta-xylosidase (EC 3.2.1.37), xynB (Q9ZFM2). Source: Biochemical characterization and identification of the catalytic residues of a family 43 beta-D-xylosidase from Geobacillus stearothermophilus T-6 (PMID 15628881).
  forward direction; recombinant; pH 7, 40 °C; Km(3,4-Dinitrophenyl-beta-D-xylopyranoside) 0.0035 M, kcat 77 s^-1, kcat/Km(3,4-Dinitrophenyl-beta-D-xylopyranoside) 2.2e+04 M^-1 s^-1
  forward direction

Reaction: H2O + 3,4-Dinitrophenyl-beta-D-xylopyranoside <-> beta-D-Xylose + 3,4-Dinitrophenol (SABIO-RK)
MetaNetX Reaction: MNXR133094